FET5 (SGD:S000001853)
Organism: Saccharomyces cerevisiae S288C
Type: Gene Ontology causal activity model

Annotated activities:
- FET5 has ferroxidase activity [genetic interaction: PMID 9413439]
- FET5 acts in iron ion transport [mutant phenotype: PMID 9413439]
Other statements:
- FET5 (located in endoplasmic reticulum) [high throughput direct assay: PMID 26928762]
- FET5 (located in fungal-type vacuole membrane) [direct assay: PMID 10608875]